# Adipo2 receptor
Class: protein
Family: Adiponectin receptors
Genes: human ADIPOR2; mouse Adipor2; rat Adipor2

Ligands:
- AdipoRon (agonist, non-selective; pKd 5.5; human; PMID 25122135)

Rank order of potency: globular adiponectin = adiponectin (Human)